L-arginine biosynthesis in Marinobacter nauticus (strain ATCC 700491 / DSM 11845 / VT8) (Marinobacter aquaeolei)

Class: Amino-acid biosynthesis

Sub-pathway: L-arginine from L-ornithine and carbamoyl phosphate
Step 1 of 3: Ornithine carbamoyltransferase, gene argF (Maqu_2317), UniProt A1U324, EC 2.1.3.3
  carbamoyl phosphate + L-ornithine = L-citrulline + phosphate + H(+) [RHEA:19513]
  Location: Cytoplasm
  Function: Reversibly catalyzes the transfer of the carbamoyl group from carbamoyl phosphate (CP) to the N(epsilon) atom of ornithine (ORN) to produce L-citrulline.
  Evidence for the pathway: by sequence model
Step 2 of 3: Argininosuccinate synthase, gene argG (Maqu_2588), UniProt A1U3U4, EC 6.3.4.5
  L-citrulline + L-aspartate + ATP = 2-(N(omega)-L-arginino)succinate + AMP + diphosphate + H(+) [RHEA:10932]
  Location: Cytoplasm
  Evidence for the pathway: by sequence model

Sub-pathway: N(2)-acetyl-L-ornithine from L-glutamate
Step 2 of 4: Acetylglutamate kinase, gene argB (Maqu_3560), UniProt A1U6L0, EC 2.7.2.8
  N-acetyl-L-glutamate + ATP = N-acetyl-L-glutamyl 5-phosphate + ADP [RHEA:14629]
  Location: Cytoplasm
  Evidence for the pathway: by sequence model
Step 3 of 4: N-acetyl-gamma-glutamyl-phosphate reductase, gene argC (Maqu_0691), UniProt A1TYH0, EC 1.2.1.38
  N-acetyl-L-glutamate 5-semialdehyde + phosphate + NADP(+) = N-acetyl-L-glutamyl 5-phosphate + NADPH + H(+) [RHEA:21588]
  Location: Cytoplasm
  Evidence for the pathway: by sequence model
